(R)-pantothenate biosynthesis in Neisseria gonorrhoeae (strain ATCC 700825 / FA 1090)

Class: Cofactor biosynthesis

Sub-pathway: (R)-pantoate from 3-methyl-2-oxobutanoate
Step 1 of 2: 3-methyl-2-oxobutanoate hydroxymethyltransferase, gene panB (NGO_0436), UniProt Q5F9F9, EC 2.1.2.11
  (6R)-5,10-methylene-5,6,7,8-tetrahydrofolate + 3-methyl-2-oxobutanoate + H2O = 2-dehydropantoate + (6S)-5,6,7,8-tetrahydrofolate [RHEA:11824]
  Cofactors: Mg(2+)
  Location: Cytoplasm
  Function: Catalyzes the reversible reaction in which hydroxymethyl group from 5,10-methylenetetrahydrofolate is transferred onto alpha-ketoisovalerate to form ketopantoate.
  Evidence for the pathway: by sequence model

Sub-pathway: beta-alanine from L-aspartate
Step 1 of 1: Aspartate 1-decarboxylase, gene panD (NGO_0620), UniProt Q5F8Y9, EC 4.1.1.11
  L-aspartate + H(+) = beta-alanine + CO2 [RHEA:19497]
  Cofactors: pyruvate
  Location: Cytoplasm
  Function: Catalyzes the pyruvoyl-dependent decarboxylation of aspartate to produce beta-alanine.
  Evidence for the pathway: by sequence model

Sub-pathway: (R)-pantothenate from (R)-pantoate and beta-alanine
Step 1 of 1: Pantothenate synthetase, gene panC (NGO_0437), UniProt Q5F9F8, EC 6.3.2.1
  (R)-pantoate + beta-alanine + ATP = (R)-pantothenate + AMP + diphosphate + H(+) [RHEA:10912]
  Location: Cytoplasm
  Function: Catalyzes the condensation of pantoate with beta-alanine in an ATP-dependent reaction via a pantoyl-adenylate intermediate.
  Evidence for the pathway: by sequence model
